baohuoside I
Homo sapiens, Comparative Toxicogenomics Database, MeSH C060988

Baohuoside I results in decreased phosphorylation of protein:
- AKT1, AKT1S1, BRAF, EGFR, GSK3B, MAPK1, MAPK3, MTOR, PDPK1 (PMID 25119583)

Baohuoside I results in decreased expression of mRNA:
- ABCB11, ABCC2, NR0B2, NR1H4, SLCO1A1 (PMID 35802278)
- CDH2, SMO, VIM (PMID 32945196)

Baohuoside I results in decreased expression of protein:
- ABCB11, ABCC2, NR1H4 (PMID 35802278)
- CDH2, VIM (PMID 32945196)
- BCL2 (PMID 22687635)
- MKI67 (PMID 25119583)

Baohuoside I results in increased expression of protein:
- CYP7A1, SLC10A1 (PMID 35802278)
- BAX (PMID 22687635)
- CDH1 (PMID 32945196)

Baohuoside I results in increased activity of protein:
- CASP3, CASP8, CASP9 (PMID 19289254)

Baohuoside I results in increased cleavage of protein:
- CASP3, CASP9 (PMID 22687635)
- PARP1 (PMID 19289254)

Baohuoside I results in increased expression of mRNA:
- CDH1, MIR370 (PMID 32945196)
- CYP7A1 (PMID 35802278)

Baohuoside I results in decreased expression of:
- NOS2, PTGS2, VEGFA (PMID 19289254)

Baohuoside I results in increased secretion of protein:
- GOT1, GPT (PMID 35802278)

Baohuoside I results in decreased activity of protein:
- LDH (PMID 35802278)

Interactions in context:
- baohuoside I inhibits the reaction [EGF protein results in increased phosphorylation of AKT1 protein] (PMID 25119583)
- baohuoside I inhibits the reaction [EGF protein results in increased phosphorylation of AKT1S1 protein] (PMID 25119583)
- baohuoside I inhibits the reaction [EGF protein results in increased phosphorylation of BRAF protein] (PMID 25119583)
- SMO protein inhibits the reaction [baohuoside I results in increased expression of CDH1 mRNA] (PMID 32945196)
- SMO protein inhibits the reaction [baohuoside I results in decreased expression of CDH2 mRNA] (PMID 32945196)
- baohuoside I inhibits the reaction [EGF protein results in increased phosphorylation of EGFR protein] (PMID 25119583)
- baohuoside I inhibits the reaction [EGF protein results in increased phosphorylation of MAPK1 protein] (PMID 25119583)
- baohuoside I inhibits the reaction [EGF protein results in increased phosphorylation of MAPK3 protein] (PMID 25119583)
- baohuoside I inhibits the reaction [EGF protein results in increased phosphorylation of MTOR protein] (PMID 25119583)
- baohuoside I binds to and results in increased degradation of ESR1 protein (PMID 35802278)
- benzyloxycarbonylleucyl-leucyl-leucine aldehyde inhibits the reaction [baohuoside I results in increased degradation of ESR1 protein] (PMID 35802278)
- ESR1 inhibits the reaction [baohuoside I results in decreased expression of and affects the localization of NR0B2 protein] (PMID 35802278)
- baohuoside I results in decreased expression of and results in decreased activity of and affects the localization of NR0B2 protein (PMID 35802278)
- Dinoprostone inhibits the reaction [baohuoside I results in increased cleavage of PARP1 protein] (PMID 19289254)
- PTGS2 mutant form promotes the reaction [baohuoside I results in increased cleavage of PARP1 protein] (PMID 19289254)
- [baohuoside I results in decreased expression of PTGS2] which results in decreased abundance of Dinoprostone (PMID 19289254)
- SMO protein inhibits the reaction [baohuoside I results in decreased expression of VIM mRNA] (PMID 32945196)

Effects on cell and tissue processes:
- baohuoside I results in increased apoptotic process, in Prostate, Cell Line, Tumor (PMID 19289254)
- [baohuoside I results in increased apoptotic process] which results in decreased expression of NOS2, in Prostate, Cell Line, Tumor (PMID 19289254)
- [baohuoside I results in increased apoptotic process] which results in decreased expression of PTGS2, in Prostate, Cell Line, Tumor (PMID 19289254)
- [baohuoside I results in increased apoptotic process] which results in decreased expression of VEGFA, in Prostate, Cell Line, Tumor (PMID 19289254)
- baohuoside I results in decreased cell population proliferation, in Bone and Bones, Cell Line, Tumor (PMID 25119583)
- EGF protein inhibits the reaction [baohuoside I results in decreased cell population proliferation], in Bone and Bones, Cell Line, Tumor (PMID 25119583)
- baohuoside I results in decreased cellular metabolic process, in PC-3 Cells (PMID 36719094)
- baohuoside I results in increased positive regulation of apoptotic process, in Cell Line, Hepatocytes (PMID 35802278)
- baohuoside I results in increased positive regulation of proteasomal protein catabolic process, in Cell Line, Liver, Hepatocytes (PMID 35802278)
- [baohuoside I results in increased positive regulation of proteasomal protein catabolic process] which results in decreased abundance of ESR1 protein, in Cell Line, Liver, Hepatocytes (PMID 35802278)
- baohuoside I affects regulation of mitochondrial membrane potential, in Prostate, Cell Line, Tumor (PMID 19289254)
